USP17L12 (Homo sapiens): relations recorded in Comparative Toxicogenomics Database

USP17L12 is affected by methylisothiazolinone [PMID 31629900].